Curated chemical-gene interactions, Comparative Toxicogenomics Database (part 1 of 2)
Organism: Homo sapiens

The compound results in decreased expression of mRNA:
- ABCC2, ABCC3, AKR7A3, CAT, CYP2B6, CYP3A4, CYP7A1, EPHX1, FKBP5, FMO1, GPX2, GSTA1, GSTA3, HSPA5, MAP2K6, NR1H4, NR1I2, NR1I3, PIK3C2G, PIK3R1, SLC10A1, SLCO1B1, SULT2A1, UGT2B4 (PMID 32152650)

The compound results in increased expression of mRNA:
- ATF4, ATF6, ATG7, CSF1, CYLD, DDIT3, DNAJC10, DNAJC9, FOSL1, MAFF, MAP1LC3B, MAPKAPK3, MLKL, SERPINE1, SH3GLB1, SOD2, SQSTM1 (PMID 32152650)
- HMOX1 (PMID 26968795)

The compound results in increased expression of protein:
- CCL2, CCL3 (PMID 17668557)
- HMOX1, ICAM1 (PMID 26968795)

The compound results in decreased activity of protein:
- ABCB11 (PMID 24014644)

The compound binds to protein:
- ALB (PMID 15814459)

Interactions in context:
- ABCB1 protein results in increased transport of the compound (PMID 29859254)
- [Glycochenodeoxycholic Acid co-treated with Deoxycholic Acid co-treated with Chenodeoxycholic Acid co-treated with Glycodeoxycholic Acid co-treated with Glycocholic Acid co-treated with the compound] results in decreased expression of ABCB1 mRNA (PMID 33819548)
- the compound inhibits the reaction [ABCB11 protein results in increased transport of Taurocholic Acid] (PMID 24014644)
- [Glycochenodeoxycholic Acid co-treated with Deoxycholic Acid co-treated with Chenodeoxycholic Acid co-treated with Glycodeoxycholic Acid co-treated with Glycocholic Acid co-treated with the compound] results in decreased expression of ABCB4 mRNA (PMID 33819548)
- [Glycochenodeoxycholic Acid co-treated with Deoxycholic Acid co-treated with Chenodeoxycholic Acid co-treated with Glycodeoxycholic Acid co-treated with Glycocholic Acid co-treated with the compound] results in increased expression of ABCG2 mRNA (PMID 33819548)
- [Glycochenodeoxycholic Acid co-treated with Deoxycholic Acid co-treated with Chenodeoxycholic Acid co-treated with Glycodeoxycholic Acid co-treated with Glycocholic Acid co-treated with the compound] results in decreased expression of ABCG5 mRNA (PMID 33819548)
- [Glycochenodeoxycholic Acid co-treated with Deoxycholic Acid co-treated with Chenodeoxycholic Acid co-treated with Glycodeoxycholic Acid co-treated with Glycocholic Acid co-treated with the compound] results in decreased expression of ABCG8 mRNA (PMID 33819548)
- [Glycochenodeoxycholic Acid co-treated with Deoxycholic Acid co-treated with Chenodeoxycholic Acid co-treated with Glycodeoxycholic Acid co-treated with Glycocholic Acid co-treated with the compound] results in decreased expression of ACSL1 mRNA (PMID 33819548)
- [Glycochenodeoxycholic Acid co-treated with Deoxycholic Acid co-treated with Chenodeoxycholic Acid co-treated with Glycodeoxycholic Acid co-treated with Glycocholic Acid co-treated with the compound] results in increased expression of ADGRG1 mRNA (PMID 33819548)
- [Glycochenodeoxycholic Acid co-treated with Deoxycholic Acid co-treated with Chenodeoxycholic Acid co-treated with Glycodeoxycholic Acid co-treated with Glycocholic Acid co-treated with the compound] results in decreased expression of ADH1C mRNA (PMID 33819548)
- [Glycochenodeoxycholic Acid co-treated with Deoxycholic Acid co-treated with Chenodeoxycholic Acid co-treated with Glycodeoxycholic Acid co-treated with Glycocholic Acid co-treated with the compound] results in decreased expression of ADH4 mRNA (PMID 33819548)
- [Glycochenodeoxycholic Acid co-treated with Deoxycholic Acid co-treated with Chenodeoxycholic Acid co-treated with Glycodeoxycholic Acid co-treated with Glycocholic Acid co-treated with the compound] results in decreased expression of ADH6 mRNA (PMID 33819548)
- [Glycochenodeoxycholic Acid co-treated with Deoxycholic Acid co-treated with Chenodeoxycholic Acid co-treated with Glycodeoxycholic Acid co-treated with Glycocholic Acid co-treated with the compound] results in decreased expression of AKR1C4 mRNA (PMID 33819548)
- [Glycochenodeoxycholic Acid co-treated with Deoxycholic Acid co-treated with Chenodeoxycholic Acid co-treated with Glycodeoxycholic Acid co-treated with Glycocholic Acid co-treated with the compound] results in decreased expression of AKR1D1 mRNA (PMID 33819548)
- [the compound co-treated with Glycochenodeoxycholic Acid co-treated with Deoxycholic Acid co-treated with Chenodeoxycholic Acid co-treated with Glycodeoxycholic Acid co-treated with Glycocholic Acid] results in decreased expression of AKR7A3 mRNA (PMID 32152650)
- [Glycochenodeoxycholic Acid co-treated with Deoxycholic Acid co-treated with Chenodeoxycholic Acid co-treated with Glycodeoxycholic Acid co-treated with Glycocholic Acid co-treated with the compound] results in decreased expression of ALB mRNA (PMID 33819548)
- [Glycochenodeoxycholic Acid co-treated with Deoxycholic Acid co-treated with Chenodeoxycholic Acid co-treated with Glycodeoxycholic Acid co-treated with Glycocholic Acid co-treated with the compound] results in decreased expression of ALPP mRNA (PMID 33819548)
- [Glycochenodeoxycholic Acid co-treated with Deoxycholic Acid co-treated with Chenodeoxycholic Acid co-treated with Glycodeoxycholic Acid co-treated with Glycocholic Acid co-treated with the compound] results in increased expression of AMPD3 mRNA (PMID 33819548)
- [Glycochenodeoxycholic Acid co-treated with Deoxycholic Acid co-treated with Chenodeoxycholic Acid co-treated with Glycodeoxycholic Acid co-treated with Glycocholic Acid co-treated with the compound] results in decreased expression of APOA1 mRNA (PMID 33819548)
- [the compound co-treated with Glycochenodeoxycholic Acid co-treated with Deoxycholic Acid co-treated with Chenodeoxycholic Acid co-treated with Glycodeoxycholic Acid co-treated with Glycocholic Acid] results in increased expression of ATF4 mRNA (PMID 32152650)
- [the compound co-treated with Glycochenodeoxycholic Acid co-treated with Deoxycholic Acid co-treated with Chenodeoxycholic Acid co-treated with Glycodeoxycholic Acid co-treated with Glycocholic Acid] results in increased expression of ATF6 mRNA (PMID 32152650)
- [the compound co-treated with Glycochenodeoxycholic Acid co-treated with Deoxycholic Acid co-treated with Chenodeoxycholic Acid co-treated with Glycodeoxycholic Acid co-treated with Glycocholic Acid] results in increased expression of ATG7 mRNA (PMID 32152650)
- [Glycochenodeoxycholic Acid co-treated with Deoxycholic Acid co-treated with Chenodeoxycholic Acid co-treated with Glycodeoxycholic Acid co-treated with Glycocholic Acid co-treated with the compound] results in decreased expression of ATP8B1 mRNA (PMID 33819548)
- [Glycochenodeoxycholic Acid co-treated with Deoxycholic Acid co-treated with Chenodeoxycholic Acid co-treated with Glycodeoxycholic Acid co-treated with Glycocholic Acid co-treated with the compound] results in decreased expression of BAAT mRNA (PMID 33819548)
- [Glycochenodeoxycholic Acid co-treated with Deoxycholic Acid co-treated with Chenodeoxycholic Acid co-treated with Glycodeoxycholic Acid co-treated with Glycocholic Acid co-treated with the compound] results in increased expression of BCL2L1 mRNA (PMID 33819548)
- [the compound co-treated with Glycochenodeoxycholic Acid co-treated with Deoxycholic Acid co-treated with Chenodeoxycholic Acid co-treated with Glycodeoxycholic Acid co-treated with Glycocholic Acid] results in decreased expression of CAT mRNA (PMID 32152650)
- [Glycochenodeoxycholic Acid co-treated with Deoxycholic Acid co-treated with Chenodeoxycholic Acid co-treated with Glycodeoxycholic Acid co-treated with Glycocholic Acid co-treated with the compound] results in decreased expression of CHI3L1 mRNA (PMID 33819548)
- [the compound co-treated with Glycochenodeoxycholic Acid co-treated with Deoxycholic Acid co-treated with Chenodeoxycholic Acid co-treated with Glycodeoxycholic Acid co-treated with Glycocholic Acid] results in increased expression of CSF1 mRNA (PMID 32152650)
- [Glycochenodeoxycholic Acid co-treated with Deoxycholic Acid co-treated with Chenodeoxycholic Acid co-treated with Glycodeoxycholic Acid co-treated with Glycocholic Acid co-treated with the compound] results in decreased expression of CTNNB1 mRNA (PMID 33819548)
- [Glycochenodeoxycholic Acid co-treated with Deoxycholic Acid co-treated with Chenodeoxycholic Acid co-treated with Glycodeoxycholic Acid co-treated with Glycocholic Acid co-treated with the compound] results in increased expression of CTTN mRNA (PMID 33819548)
- [Glycochenodeoxycholic Acid co-treated with Deoxycholic Acid co-treated with Chenodeoxycholic Acid co-treated with Glycodeoxycholic Acid co-treated with Glycocholic Acid co-treated with the compound] results in increased expression of CXCL8 mRNA (PMID 33819548)
- [the compound co-treated with Glycochenodeoxycholic Acid co-treated with Deoxycholic Acid co-treated with Chenodeoxycholic Acid co-treated with Glycodeoxycholic Acid co-treated with Glycocholic Acid] results in increased expression of CYLD mRNA (PMID 32152650)
- [Glycochenodeoxycholic Acid co-treated with Deoxycholic Acid co-treated with Chenodeoxycholic Acid co-treated with Glycodeoxycholic Acid co-treated with Glycocholic Acid co-treated with the compound] results in decreased expression of CYP1A2 mRNA (PMID 33819548)
- [Glycochenodeoxycholic Acid co-treated with Deoxycholic Acid co-treated with Chenodeoxycholic Acid co-treated with Glycodeoxycholic Acid co-treated with Glycocholic Acid co-treated with the compound] results in decreased expression of CYP27A1 mRNA (PMID 33819548)
- [Glycochenodeoxycholic Acid co-treated with Deoxycholic Acid co-treated with Chenodeoxycholic Acid co-treated with Glycodeoxycholic Acid co-treated with Glycocholic Acid co-treated with the compound] results in decreased expression of CYP2A6 mRNA (PMID 33819548)
- [the compound co-treated with Glycochenodeoxycholic Acid co-treated with Deoxycholic Acid co-treated with Chenodeoxycholic Acid co-treated with Glycodeoxycholic Acid co-treated with Glycocholic Acid] results in decreased expression of CYP2B6 mRNA (PMID 32152650)
- [Glycochenodeoxycholic Acid co-treated with Deoxycholic Acid co-treated with Chenodeoxycholic Acid co-treated with Glycodeoxycholic Acid co-treated with Glycocholic Acid co-treated with the compound] results in decreased expression of CYP2C18 mRNA (PMID 33819548)
- [Glycochenodeoxycholic Acid co-treated with Deoxycholic Acid co-treated with Chenodeoxycholic Acid co-treated with Glycodeoxycholic Acid co-treated with Glycocholic Acid co-treated with the compound] results in decreased expression of CYP2C19 mRNA (PMID 33819548)
- [Glycochenodeoxycholic Acid co-treated with Deoxycholic Acid co-treated with Chenodeoxycholic Acid co-treated with Glycodeoxycholic Acid co-treated with Glycocholic Acid co-treated with the compound] results in decreased expression of CYP2C9 mRNA (PMID 33819548)
- [the compound co-treated with Glycochenodeoxycholic Acid co-treated with Deoxycholic Acid co-treated with Chenodeoxycholic Acid co-treated with Glycodeoxycholic Acid co-treated with Glycocholic Acid] results in decreased expression of CYP3A4 mRNA (PMID 32152650)
- [Glycochenodeoxycholic Acid co-treated with Deoxycholic Acid co-treated with Chenodeoxycholic Acid co-treated with Glycodeoxycholic Acid co-treated with Glycocholic Acid co-treated with the compound] results in decreased expression of CYP3A5 mRNA (PMID 33819548)
- [the compound co-treated with Glycochenodeoxycholic Acid co-treated with Deoxycholic Acid co-treated with Chenodeoxycholic Acid co-treated with Glycodeoxycholic Acid co-treated with Glycocholic Acid] results in decreased expression of CYP7A1 mRNA (PMID 32152650)
- [Glycochenodeoxycholic Acid co-treated with Deoxycholic Acid co-treated with Chenodeoxycholic Acid co-treated with Glycodeoxycholic Acid co-treated with Glycocholic Acid co-treated with the compound] results in decreased expression of CYP7B1 mRNA (PMID 33819548)
- [Glycochenodeoxycholic Acid co-treated with Deoxycholic Acid co-treated with Chenodeoxycholic Acid co-treated with Glycodeoxycholic Acid co-treated with Glycocholic Acid co-treated with the compound] results in decreased expression of CYP8B1 mRNA (PMID 33819548)
- [the compound co-treated with Glycochenodeoxycholic Acid co-treated with Deoxycholic Acid co-treated with Chenodeoxycholic Acid co-treated with Glycodeoxycholic Acid co-treated with Glycocholic Acid] results in increased expression of DDIT3 mRNA (PMID 32152650)
- [Glycochenodeoxycholic Acid co-treated with Deoxycholic Acid co-treated with Chenodeoxycholic Acid co-treated with Glycodeoxycholic Acid co-treated with Glycocholic Acid co-treated with the compound] results in increased expression of DNAJB9 mRNA (PMID 33819548)
- [the compound co-treated with Glycochenodeoxycholic Acid co-treated with Deoxycholic Acid co-treated with Chenodeoxycholic Acid co-treated with Glycodeoxycholic Acid co-treated with Glycocholic Acid] results in increased expression of DNAJC10 mRNA (PMID 32152650)
- [Glycochenodeoxycholic Acid co-treated with Deoxycholic Acid co-treated with Chenodeoxycholic Acid co-treated with Glycodeoxycholic Acid co-treated with Glycocholic Acid co-treated with the compound] results in increased expression of DNAJC12 mRNA (PMID 33819548)
- [the compound co-treated with Glycochenodeoxycholic Acid co-treated with Deoxycholic Acid co-treated with Chenodeoxycholic Acid co-treated with Glycodeoxycholic Acid co-treated with Glycocholic Acid] results in decreased expression of EPHX1 mRNA (PMID 32152650)
- [the compound co-treated with Glycochenodeoxycholic Acid co-treated with Deoxycholic Acid co-treated with Chenodeoxycholic Acid co-treated with Glycodeoxycholic Acid co-treated with Glycocholic Acid] results in decreased expression of FKBP5 mRNA (PMID 32152650)
- [the compound co-treated with Glycochenodeoxycholic Acid co-treated with Deoxycholic Acid co-treated with Chenodeoxycholic Acid co-treated with Glycodeoxycholic Acid co-treated with Glycocholic Acid] results in increased expression of FOSL1 mRNA (PMID 32152650)
- [Glycochenodeoxycholic Acid co-treated with Deoxycholic Acid co-treated with Chenodeoxycholic Acid co-treated with Glycodeoxycholic Acid co-treated with Glycocholic Acid co-treated with the compound] results in increased expression of GGT1 mRNA (PMID 33819548)
- [Glycochenodeoxycholic Acid co-treated with Deoxycholic Acid co-treated with Chenodeoxycholic Acid co-treated with Glycodeoxycholic Acid co-treated with Glycocholic Acid co-treated with the compound] results in decreased expression of GJB1 mRNA (PMID 33819548)
- [Glycochenodeoxycholic Acid co-treated with Deoxycholic Acid co-treated with Chenodeoxycholic Acid co-treated with Glycodeoxycholic Acid co-treated with Glycocholic Acid co-treated with the compound] results in increased expression of GK mRNA (PMID 33819548)
- [Glycochenodeoxycholic Acid co-treated with Deoxycholic Acid co-treated with Chenodeoxycholic Acid co-treated with Glycodeoxycholic Acid co-treated with Glycocholic Acid co-treated with the compound] results in increased expression of GPRC5B mRNA (PMID 33819548)
- [the compound co-treated with Glycochenodeoxycholic Acid co-treated with Deoxycholic Acid co-treated with Chenodeoxycholic Acid co-treated with Glycodeoxycholic Acid co-treated with Glycocholic Acid] results in decreased expression of GPX2 mRNA (PMID 32152650)
- [Glycochenodeoxycholic Acid co-treated with Deoxycholic Acid co-treated with Chenodeoxycholic Acid co-treated with Glycodeoxycholic Acid co-treated with Glycocholic Acid co-treated with the compound] results in decreased expression of GPX2 mRNA (PMID 33819548)
- [the compound co-treated with Glycochenodeoxycholic Acid co-treated with Deoxycholic Acid co-treated with Chenodeoxycholic Acid co-treated with Glycodeoxycholic Acid co-treated with Glycocholic Acid] results in decreased expression of GSTA1 mRNA (PMID 32152650)
- [the compound co-treated with Glycochenodeoxycholic Acid co-treated with Deoxycholic Acid co-treated with Chenodeoxycholic Acid co-treated with Glycodeoxycholic Acid co-treated with Glycocholic Acid] results in decreased expression of GSTA3 mRNA (PMID 32152650)
- [the compound co-treated with Glycochenodeoxycholic Acid co-treated with Deoxycholic Acid co-treated with Chenodeoxycholic Acid co-treated with Glycodeoxycholic Acid co-treated with Glycocholic Acid] results in decreased expression of GSTM4 mRNA (PMID 32152650)
- [Glycochenodeoxycholic Acid co-treated with Deoxycholic Acid co-treated with Chenodeoxycholic Acid co-treated with Glycodeoxycholic Acid co-treated with Glycocholic Acid co-treated with the compound] results in decreased expression of HACL1 mRNA (PMID 33819548)
- [Glycochenodeoxycholic Acid co-treated with Deoxycholic Acid co-treated with Chenodeoxycholic Acid co-treated with Glycodeoxycholic Acid co-treated with Glycocholic Acid co-treated with the compound] results in decreased expression of HGF mRNA (PMID 33819548)
- the compound promotes the reaction [HMOX1 protein results in increased chemical synthesis of Bilirubin] (PMID 26968795)
- Ritonavir promotes the reaction [the compound results in increased expression of HMOX1 mRNA] (PMID 26968795)
- [Glycochenodeoxycholic Acid co-treated with Deoxycholic Acid co-treated with Chenodeoxycholic Acid co-treated with Glycodeoxycholic Acid co-treated with Glycocholic Acid co-treated with the compound] results in decreased expression of HPX mRNA (PMID 33819548)
- [the compound co-treated with Glycochenodeoxycholic Acid co-treated with Deoxycholic Acid co-treated with Chenodeoxycholic Acid co-treated with Glycodeoxycholic Acid co-treated with Glycocholic Acid] results in decreased expression of HSPA5 mRNA (PMID 32152650)
- [Glycochenodeoxycholic Acid co-treated with Deoxycholic Acid co-treated with Chenodeoxycholic Acid co-treated with Glycodeoxycholic Acid co-treated with Glycocholic Acid co-treated with the compound] results in increased expression of IER3 mRNA (PMID 33819548)

Compound: Atazanavir Sulfate (MeSH D000069446)
